MNXR179794: R__R__Mevalonate_NADP__oxidoreductase__CoA_acylating_

Reaction: 9 (3S)-3-hydroxy-3-methylglutaryl-CoA + 2 NADPH = 2 (R)-mevalonate + 2 NADP(+) + 9 CoA
Not balanced or not checked.

The same reaction in each source database:
- ModelSEED rxn31425 (R__R__Mevalonate_NADP__oxidoreductase__CoA_acylating_; R_R02082_c; R_R__Mevalonate_NADP__oxidoreductase__CoA_acylating_): 2 NADPH + 27 H+ + 9 HMG-CoA = 2 NADP + 9 CoA + 2 Mevalonic acid
